Relations of Homo sapiens ATP7B in PhosphoSitePlus, through Pathway Commons

ATP7B has its phosphorylation controlled by PRKD1 [PMID 19520855, 21189263, 21712546, 23186163, 24719451, 27251275].